RHEA:84467: (5Z,8Z)-tetradecadienoyl-CoA + oxidized [electron-transfer flavoprotein] + H(+) = (2E,5Z,8Z)-tetradecatrienoyl-CoA + reduced [electron-transfer flavoprotein]

Participants:
- (5Z,8Z)-tetradecadienoyl-CoA [(5Z,8Z)-tetradecadienoyl-CoA(4−)]: CHEBI:233789; formula C35H54N7O17P3S, charge -4; SMILES CCCCC/C=C\C/C=C\CCCC(=O)SCCNC(=O)CCNC(=O)[C@H](O)C(C)(C)COP(=O)([O-])OP(=O)([O-])OC[C@H]1O[C@@H](n2cnc3c(N)ncnc32)[C@H](O)[C@@H]1OP(=O)([O-])[O-]
- oxidized [electron-transfer flavoprotein]: GENERIC:10685; reactive part FAD (CHEBI:57692)
- H(+) [hydron]: CHEBI:15378; formula H, charge 1; SMILES [H+]
- (2E,5Z,8Z)-tetradecatrienoyl-CoA [(2E,5Z,8Z)-tetradecatrienoyl-CoA(4−)]: CHEBI:233827; formula C35H52N7O17P3S, charge -4; SMILES CCCCC/C=C\C/C=C\C/C=C/C(=O)SCCNC(=O)CCNC(=O)[C@H](O)C(C)(C)COP(=O)([O-])OP(=O)([O-])OC[C@H]1O[C@@H](n2cnc3c(N)ncnc32)[C@H](O)[C@@H]1OP(=O)([O-])[O-]
- reduced [electron-transfer flavoprotein]: GENERIC:10686; reactive part FADH2 (CHEBI:58307)
Reaction SMILES (left to right): CCCCC/C=C\C/C=C\CCCC(=O)SCCNC(=O)CCNC(=O)[C@H](O)C(C)(C)COP(=O)([O-])OP(=O)([O-])OC[C@H]1O[C@@H](N2C=NC3=C2N=CN=C3N)[C@H](O)[C@@H]1OP(=O)([O-])[O-].CC1=CC2=C(C=C1C)N(C[C@H](O)[C@H](O)[C@H](O)COP(=O)([O-])OP(=O)([O-])OC[C@H]1O[C@@H](N3C=NC4=C3N=CN=C4N)[C@H](O)[C@@H]1O)C1=NC(=O)[N-]C(=O)C1=N2.[H+]>>CCCCC/C=C\C/C=C\C/C=C/C(=O)SCCNC(=O)CCNC(=O)[C@H](O)C(C)(C)COP(=O)([O-])OP(=O)([O-])OC[C@H]1O[C@@H](N2C=NC3=C2N=CN=C3N)[C@H](O)[C@@H]1OP(=O)([O-])[O-].CC1=CC2=C(C=C1C)N(C[C@H](O)[C@H](O)[C@H](O)COP(=O)([O-])OP(=O)([O-])OC[C@H]1O[C@@H](N3C=NC4=C3N=CN=C4N)[C@H](O)[C@@H]1O)C1=C(N2)C(=O)NC(=O)N1
Status: preliminary, chemically balanced.
Gene Ontology function: GO:0004466 long-chain fatty acyl-CoA dehydrogenase activity
Comment: Inferred from experimental evidence in parent RHEA:17721.
Specific form of: a long-chain 2,3-saturated fatty acyl-CoA + oxidized [electron-transfer flavoprotein] + H(+) = a long-chain (2E)-enoyl-CoA + reduced [electron-transfer flavoprotein] (RHEA:17721)

Enzymes curated in Swiss-Prot (13 proteins, 6 organisms):
- Bos taurus (Bovine): ACADVL, Very long-chain specific acyl-CoA dehydrogenase, mitochondrial (P48818; physiological direction left-to-right; by similarity)
- Homo sapiens (Human): ACADL, Long-chain specific acyl-CoA dehydrogenase, mitochondrial (P28330; physiological direction left-to-right; curator inference; PMID:17564966); ACADVL, Very long-chain acyl-CoA dehydrogenase, mitochondrial (P49748; physiological direction left-to-right; curator inference; PMID:17564966); ACAD9, Complex I assembly factor ACAD9, mitochondrial (Q9H845; physiological direction left-to-right; curator inference; PMID:16020546, PMID:17564966)
- Macaca fascicularis (Crab-eating macaque) (Cynomolgus monkey): ACADL, Long-chain specific acyl-CoA dehydrogenase, mitochondrial (Q60HI0; physiological direction left-to-right; by similarity); ACADVL, Very long-chain specific acyl-CoA dehydrogenase, mitochondrial (Q8HXY7; physiological direction left-to-right; by similarity)
- Mus musculus (Mouse): Acadvl, Very long-chain specific acyl-CoA dehydrogenase, mitochondrial (P50544; physiological direction left-to-right; by similarity); Acadl, Long-chain specific acyl-CoA dehydrogenase, mitochondrial (P51174; physiological direction left-to-right; by similarity); Acad9, Complex I assembly factor ACAD9, mitochondrial (Q8JZN5; physiological direction left-to-right; by similarity)
- Rattus norvegicus (Rat): Acad9, Complex I assembly factor ACAD9, mitochondrial (B1WC61; physiological direction left-to-right; by similarity); Acadl, Long-chain specific acyl-CoA dehydrogenase, mitochondrial (P15650; physiological direction left-to-right; by similarity); Acadvl, Very long-chain specific acyl-CoA dehydrogenase, mitochondrial (P45953; physiological direction left-to-right; by similarity)
- Sus scrofa (Pig): ACADL, Long-chain specific acyl-CoA dehydrogenase, mitochondrial (P79274; physiological direction left-to-right; by similarity)

Literature: PMID:26474213
